Pathway: methylglyoxal degradation
Organism: Xanthomonas campestris pv. campestris (strain B100)

Class: Secondary metabolite metabolism

Sub-pathway: (R)-lactate from methylglyoxal
Step 2 of 2: Hydroxyacylglutathione hydrolase, gene gloB (xcc-b100_3373), UniProt B0RTE9, EC 3.1.2.6
  an S-(2-hydroxyacyl)glutathione + H2O = a 2-hydroxy carboxylate + glutathione + H(+) [RHEA:21864]
  Cofactors: Zn(2+)
  Function: Thiolesterase that catalyzes the hydrolysis of S-D-lactoyl-glutathione to form glutathione and D-lactic acid.
  Evidence for the pathway: by sequence model
